Curated model of A. baumannii ATCC 19606 (BioModels MODEL2406250008): Terpenoid backbone biosynthesis
Organism: Acinetobacter baumannii ATCC 19606 = CIP 70.34 = JCM 6841
9 reactions and 8 genes.

reaction | equation | compartment | EC | gene rule | PMID
R05636: 1-Deoxy-D-xylulose-5-phosphate pyruvate-lyase (carboxylating) | Pyruvate + D-Glyceraldehyde 3-phosphate → 1-Deoxy-D-xylulose 5-phosphate + CO2 | cytoplasm | 2.2.1.7 | PROKKA_01536 | -
R05688: 1-Deoxy-D-xylulose-5-phosphate isomeroreductase | 1-Deoxy-D-xylulose 5-phosphate + NADPH + H+ → 2-C-Methyl-D-erythritol 4-phosphate + NADP+ | cytoplasm | 1.1.1.267 | PROKKA_02652 | -
R05633: CTP: 2-C-Methyl-D-erythritol 4-phosphate cytidylyltransferase | 2-C-Methyl-D-erythritol 4-phosphate + CTP → 4-(Cytidine 5'-diphospho)-2-C-methyl-D-erythritol + Diphosphate | cytoplasm | 2.7.7.60 | PROKKA_02739 | -
R05637: 2-Phospho-4-(cytidine 5'-diphospho)-2-C-methyl-D-erythritol CMP-lyase (cyclizing) | 2-Phospho-4-(cytidine 5'-diphospho)-2-C-methyl-D-erythritol → 2-C-Methyl-D-erythritol 2,4-cyclodiphosphate + CMP | cytoplasm | 4.6.1.12 | PROKKA_02641 | -
R08209: isopentenyl-diphosphate:NAD+ oxidoreductase | 1-Hydroxy-2-methyl-2-butenyl 4-diphosphate + NADH + H+ → NAD+ + Isopentenyl diphosphate | cytoplasm | 1.17.1.2 | PROKKA_01473 | -
R01658: Dimethylallyl-diphosphate:isopentenyl-diphosphate dimethylallyltranstransferase | Dimethylallyl diphosphate + Isopentenyl diphosphate → Geranyl diphosphate + Diphosphate | cytoplasm | 2.5.1.1 | PROKKA_01832 | -
R02003: Geranyl-diphosphate:isopentenyl-diphosphate geranyltrans-transferase | Geranyl diphosphate + Isopentenyl diphosphate → trans,trans-Farnesyl diphosphate + Diphosphate | cytoplasm | 2.5.1.10 | PROKKA_01832 | -
R06447: (2E,6E)-farnesyl-diphosphate:isopentenyl-diphosphate cistransferase (adding 8 isopentenyl units) | 8 Isopentenyl diphosphate + trans,trans-Farnesyl diphosphate ⇌ 8 Diphosphate + di-trans,poly-cis-Undecaprenyl diphosphate | cytoplasm | 2.5.1.31 | PROKKA_02650 | -
R09248: (2E,6E)-farnesyl-diphosphate:isopentenyl-diphosphate farnesyltranstransferase (adding 5 isopentenyl units) | 5 Isopentenyl diphosphate + trans,trans-Farnesyl diphosphate ⇌ 5 Diphosphate + all-trans-Octaprenyl diphosphate | cytoplasm | 2.5.1.90 | PROKKA_01860 | -